7,3'-dihydroxy-4'-methoxyisoflavone
Mus musculus, Comparative Toxicogenomics Database, MeSH C121707

Interactions in context:
- 7,3'-dihydroxy-4'-methoxyisoflavone inhibits the reaction [triptolide results in decreased expression of ATP5F1A protein] (PMID 36436616)
- 7,3'-dihydroxy-4'-methoxyisoflavone inhibits the reaction [triptolide results in decreased expression of NDUFB8 protein] (PMID 36436616)
- 7,3'-dihydroxy-4'-methoxyisoflavone inhibits the reaction [triptolide results in decreased expression of SDHB protein] (PMID 36436616)
- 7,3'-dihydroxy-4'-methoxyisoflavone inhibits the reaction [triptolide results in increased expression of TNNI3 protein] (PMID 36436616)
- 7,3'-dihydroxy-4'-methoxyisoflavone inhibits the reaction [triptolide results in decreased expression of UQCRC2 protein] (PMID 36436616)
